PAU23 (SGD:S000004027)
GO-CAM causal activity model. Organism: Saccharomyces cerevisiae S288C.

Annotated activities:
- PAU23 has no recorded molecular function [no data found: GO_REF:0000015]
- PAU23 has no recorded biological process [no data found: GO_REF:0000015]
Other statements:
- PAU23 (located in fungal-type vacuole) [high throughput direct assay: PMID 26928762]